Pathway: tetrahydrofolate interconversion
Organism: Bradyrhizobium sp. (strain BTAi1 / ATCC BAA-1182)

Class: One-carbon metabolism

Member: Bifunctional protein FolD, gene folD (BBta_0269), UniProt A5E8S0, EC 1.5.1.5, 3.5.4.9
  (6R)-5,10-methylene-5,6,7,8-tetrahydrofolate + NADP(+) = (6R)-5,10-methenyltetrahydrofolate + NADPH [RHEA:22812]
  (6R)-5,10-methenyltetrahydrofolate + H2O = (6R)-10-formyltetrahydrofolate + H(+) [RHEA:23700]
  Function: Catalyzes the oxidation of 5,10-methylenetetrahydrofolate to 5,10-methenyltetrahydrofolate and then the hydrolysis of 5,10-methenyltetrahydrofolate to 10-formyltetrahydrofolate.
  Evidence for the pathway: by sequence model
Member: Serine hydroxymethyltransferase, gene glyA (BBta_4649), UniProt A5EKI3, EC 2.1.2.1
  (6R)-5,10-methylene-5,6,7,8-tetrahydrofolate + glycine + H2O = (6S)-5,6,7,8-tetrahydrofolate + L-serine [RHEA:15481]
  Cofactors: pyridoxal 5'-phosphate
  Location: Cytoplasm
  Function: Catalyzes the reversible interconversion of serine and glycine with tetrahydrofolate (THF) serving as the one-carbon carrier. This reaction serves as the major source of one-carbon groups required for the biosynthesis of purines, thymidylate, methionine, and other important biomolecules. Also exhibits THF-independent aldolase activity toward beta-hydroxyamino acids, producing glycine and aldehydes, via a retro-aldol mechanism.
  Evidence for the pathway: by sequence model
